Ligand: [3H]prazosin
Type: synthetic organic

Targets:
- α1A-adrenoceptor [ADRA1A] (antagonist, inverse agonist; pKd 9.1; human; PMID 32608144)
- α1B-adrenoceptor [ADRA1B] (antagonist, inverse agonist; pKd 9.1; human; PMID 32608144)
- α1D-adrenoceptor [ADRA1D] (antagonist; pKi 8.7; human; PMID 32608144)